evx2 (ZFIN:ZDB-GENE-980526-215)
GO-CAM causal activity model. Organism: Danio rerio.

Annotated activities:
- evx2 acts causally upstream of or within ventral spinal cord interneuron specification [mutant phenotype: PMID 26896392]